FAM32A: pathway-derived functional interactions
Reactome functional interaction network. Organism: Homo sapiens.

- FAM32A acts on [catalysis, same complex, shared input] C9ORF78, LENG1, NKAP.
- FAM32A acts on [catalysis, shared input] CWF19L2, GCFC2, TFIP11.
- FAM32A acts on and is acted on by [catalysis, same complex, shared input] DHX15.
- FAM32A is acted on by [catalysis, same complex, shared input] ACIN1, ALYREF, AQR, BCAS2, BUD31, CASC3, CCDC12, CDC40, CDC5L, CHERP, CRNKL1, CTNNBL1, CWC15, CWC22, DDX39B, DDX46, DDX5, EFTUD2, EIF4A3, FUS, GTF2F1, GTF2F2, HNRNPA1, HNRNPA2B1, HNRNPA3, HNRNPC, HNRNPD, HNRNPF, HNRNPH1, HNRNPH2, HNRNPK, HNRNPL, HNRNPM, HNRNPR, HNRNPU, HSPA8, ISY1, MAGOH, MAGOHB, MTREX, NCBP1, NCBP2, PCBP1, PCBP2, PHF5A, PLRG1, PNN, POLR2A, POLR2B, POLR2C, POLR2D, POLR2E, POLR2F, POLR2G, POLR2H, POLR2I, POLR2J, POLR2K, POLR2L, PPIE, PPIG, PPIL1, PPIL2, PPIL3, PPIL4, PPWD1, PQBP1, PRCC, PRPF19, PRPF8, PTBP1, PUF60, RBM10, RBM17, RBM22, RBM8A, RBMX, RNPS1, SAP18, SMNDC1, SNRNP200, SNRNP40, SNRPA1, SNRPB, SNRPB2, SNRPD1, SNRPD2, SNRPD3, SNRPE, SNRPF, SNRPG, SNRPN, SNW1, SRRM1, SRRM2, SRRT, SRSF1, SRSF10, SRSF11, SRSF12, SRSF2, SRSF3, SRSF4, SRSF5, SRSF6, SRSF7, SRSF8, SRSF9, SYF2, TRA2B, U2SURP, UPF3B, WBP11, XAB2, YBX1, ZNF830.
- FAM32A is acted on by [catalysis, shared input] CWC25, DHX35, DHX38, GPATCH1, NSRP1, WDR70, YJU2.
- FAM32A is functionally linked, without direction, to [same complex, shared input] CACTIN, DDX41, DHX8, FAM50A, PRKRIP1, PRPF18, SDE2, SLU7, STEEP1.